Thiophene-2-carbonyl-CoA (cpd04550) in ModelSEED biochemistry

formula C26H34N7O17P3S2, charge -4, mass 874.0; SMILES CC(C)(COP(=O)([O-])OP(=O)([O-])OC[C@H]1O[C@@H](n2cnc3c(N)ncnc32)[C@H](O)[C@@H]1OP(=O)([O-])[O-])[C@@H](O)C(=O)NCCC(=O)NCCSC(=O)c1cccs1; InChIKey APTYNAZODMUFPO-CITAKDKDSA-J

Synonyms: 3'-phosphonatoadenosine 5'-{3-[(3R)-3-hydroxy-2,2-dimethyl-4-oxo-4-{[3-oxo-3-({2-[(thiophene-2-carbonyl)sulfanyl]ethyl}amino)propyl]amino}butyl] diphosphate}; [5-[(6-amino-9H-purin-9-yl)]-4-hydroxy-2-[[hydroxy-[hydroxy-[3- hydroxy-2,2-dimethyl-3-[2-[2-(2-thienylcarbonylsulfanyl) ethylcarbamoyl]ethylcarbamoyl]propoxy]-phosphinoyl]oxy- phosphinoyl]oxymethyl]tetrahydrofuran-3-yl]oxyphosphonic acid; thiophene-2-carbonyl-CoA tetraanion; thiophene-2-carbonyl-coenzyme A(4-)

KEGG C07347; MetaCyc THIOPHENE-2-CARBONYL-COA; ChEBI 57395

Formed in:
- ATP + CoA + 2-carboxylatothiophene <=> PPi + AMP + Thiophene-2-carbonyl-CoA (rxn50328)
Consumed in:
- O2 + Thiophene-2-carbonyl-CoA + AH2 <=> H2O + 5-Hydroxythiophene-2-carbonyl-CoA + A (rxn06957, EC 1.14.99.35)
- O2 + Thiophene-2-carbonyl-CoA + Donor-H2 <=> H2O + H+ + 5-Hydroxythiophene-2-carbonyl-CoA + Acceptor (rxn17142, EC 1.14.99.35)
- O2 + Thiophene-2-carbonyl-CoA + Donor-H2 <=> H2O + H+ + Acceptor (rxn46579)
- O2 + H+ + Thiophene-2-carbonyl-CoA + Donor-H2 <=> H2O + 5-Hydroxythiophene-2-carbonyl-CoA + Sulfur-Acceptors (rxn49236)